Drug group: Combination of metformin, DPP-4 inhibitor and SGLT2 inhibitor
KEGG drug group DG03228

Class:
- Antidiabetic agent
- DG02044  Hypoglycemic agent

Members:
- D11711  Dapagliflozin, metformin and saxagliptin
- D11856  Empagliflozin, linagliptin and metformin hydrochloride  <US>
